MNXR120742: phthioceranic/hydroxyphthioceranic acid synthase

Reaction: 7 (S)-methylmalonyl-CoA + 21 H(+) + O-(S-hexadecanoylpantetheine-4'-phosphoryl)-L-serine residue + 14 NADPH = 7 CO2 + O-(S-C37-phthioceranylpantetheine-4'-phosphoryl)-L-serine residue + 14 NADP(+) + 7 CoA + 7 H2O
Mass and charge balanced.
Compounds:
- (S)-methylmalonyl-CoA (MNXM1107904; chebi:57327), C25H35N7O19P3S, charge -5, SMILES C[C@@H](C(=O)[O-])C(=O)SCCNC(=O)CCNC(=O)[C@H](O)C(C)(C)COP(=O)([O-])OP(=O)([O-])OC[C@H]1O[C@@H](N2C=NC3=C2N=CN=C3N)[C@H](O)[C@@H]1OP(=O)([O-])[O-]
- H(+) (MNXM1; mnx:PROTON), H, charge 1, SMILES [H+]
- O-(S-hexadecanoylpantetheine-4'-phosphoryl)-L-serine residue (MNXM728537; chebi:78483), C30H55N3O9PS*2, charge -1, SMILES [*]N[C@@H](COP(=O)([O-])OCC(C)(C)[C@@H](O)C(=O)NCCC(=O)NCCSC(=O)CCCCCCCCCCCCCCC)C([*])=O
- NADPH (MNXM738702; chebi:57783), C21H26N7O17P3, charge -4, SMILES NC(=O)C1=CN([C@@H]2O[C@H](COP(=O)([O-])OP(=O)([O-])OC[C@H]3O[C@@H](N4C=NC5=C4N=CN=C5N)[C@H](OP(=O)([O-])[O-])[C@@H]3O)[C@@H](O)[C@H]2O)C=CC1
- CO2 (MNXM13; chebi:16526), CO2, charge 0, SMILES O=C=O
- O-(S-C37-phthioceranylpantetheine-4'-phosphoryl)-L-serine residue (MNXM167364; chebi:142473), C51H97N3O9PS*2, charge -1, SMILES [*]N[C@@H](COP(=O)([O-])OCC(C)(C)[C@@H](O)C(=O)NCCC(=O)NCCSC(=O)[C@@H](C)C[C@@H](C)C[C@@H](C)C[C@@H](C)C[C@@H](C)C[C@@H](C)C[C@@H](C)CCCCCCCCCCCCCCCC)C([*])=O
- NADP(+) (MNXM5; chebi:58349), C21H25N7O17P3, charge -3, SMILES NC(=O)C1=CC=C[N+]([C@@H]2O[C@H](COP(=O)([O-])OP(=O)([O-])OC[C@H]3O[C@@H](N4C=NC5=C4N=CN=C5N)[C@H](OP(=O)([O-])[O-])[C@@H]3O)[C@@H](O)[C@H]2O)=C1
- CoA (MNXM727276; chebi:57287), C21H32N7O16P3S, charge -4, SMILES CC(C)(COP(=O)([O-])OP(=O)([O-])OC[C@H]1O[C@@H](N2C=NC3=C2N=CN=C3N)[C@H](O)[C@@H]1OP(=O)([O-])[O-])[C@@H](O)C(=O)NCCC(=O)NCCS
- H2O (WATER; mnx:WATER), H2O, charge 0, SMILES [H]O[H]
EC numbers: 2.3.1.287 (phthioceranic/hydroxyphthioceranic acid synthase)

The same reaction in each source database:
- MetaCyc RXN-17202: a palmitoyl-[(hydroxy)phthioceranic acid synthase] + 7 (S)-methylmalonyl-CoA + 14 NADPH + 21 H+ => a C37-phthioceranyl-[(hydroxy)phthioceranic acid synthase] + 7 coenzyme A + 7 CO2 + 14 NADP+ + 7 H2O
- ModelSEED rxn45922: 14 NADPH + 21 H+ + 7 D-methylmalonyl-CoA + Palmitoyl-ACP = 7 H2O + 14 NADP + 7 CoA + 7 CO2 + C37-phthioceranyl-PKS2
